ModelSEED model template for mycobacteria. Each reaction is followed by the functional roles that bring it into a model.

2 Putrescine <=> NH3 + Homospermidine (rxn00015; conditional)
H2O + NAD + L-Lysine <=> NADH + NH3 + H+ + Allysine (rxn00309; conditional)
Allysine => H2O + H+ + delta1-Piperideine-6-L-carboxylate (rxn01664; conditional)
S-Adenosyl-L-methionine + Putrescine <=> S-Adenosyl-homocysteine + H+ + N-Methylputrescine (rxn00854; conditional)
O2 + N-Methylputrescine <=> NH3 + H2O2 + 1-Methylpyrrolinium (rxn02828; conditional)
H2O + Atropine <=> H+ + Tropine + Tropate (rxn02542; conditional)
NADP + Tropine <=> NADPH + H+ + Tropinone (rxn02033; conditional)
  requires: tropinone reductase I (EC 1.1.1.206)
O2 + 2-Oxoglutarate + (6S)-Hydroxyhyoscyamine <=> H2O + CO2 + Succinate + H+ + Scopolamine (rxn02654; conditional)
Ecgonine <=> Pseudoecgonine (rxn04561; conditional)
H2O + O2 + Cadaverine <=> NH3 + H2O2 + 5-Aminopentanal (rxn04571; conditional)
5-Aminopentanal <=> H2O + Piperideine (rxn04572; gapfilling)
CO2 + Anabasine <=> H+ + Niacin + Piperideine (rxn03477; gapfilling)
NADPH + O2 + H+ + Senecionine <=> H2O + NADP + Senecionine N-oxide (rxn05101; conditional)
O2 + 2-Oxoglutarate + Anisodamine => H2O + CO2 + Succinate + H+ + Scopolamine (rxn15422; gapfilling)
Nicotine => (+)-Nornicotine (rxn15637; gapfilling)
Anatalline => (-)-Anabasine (rxn15638; gapfilling)
H+ + Niacin + 3,6-Dihydropyridine <=> CO2 + Anatabine (rxn15639; gapfilling)
4 Pyruvate + 3 Cadaverine <=> 3 H2O + 4 L-Alanine + H+ + 17-Oxosparteine (rxn15918; gapfilling)
17-Oxosparteine <=> Lupanine (rxn15919; gapfilling)
Lupanine => 13-Hydroxylupinine (rxn15920; gapfilling)
13-Hydroxylupinine + Tiglyl-CoA <=> CoA + (+)-13alpha-Tigloyloxylupanine (rxn02935; conditional)
3,6-Dihydropyridine => 3,6-Dihydronicotinic acid (rxn15921; gapfilling)
Piperidine + (E,E)-Piperoyl-CoA <=> CoA + H+ + Piperine (rxn02805; conditional)
H2O + Acetoacetyl-CoA + Piperideine <=> CoA + CO2 + Pelletierine (rxn03478; gapfilling)
Piperideine + Pelletierine <=> Anapheline (rxn03479; gapfilling)
Acetyl-CoA + Tropine <=> CoA + Acetyltropine (rxn14332; conditional)
CO2 + (-)-Anabasine <=> H+ + Niacin + Piperideine (rxn15519; gapfilling)
Piperidine => 2 H+ + Piperideine (rxn15922; gapfilling)

The pathway above is Tropane, piperidine and pyridine alkaloid biosynthesis.